Pathway: NAD(+) biosynthesis
Organism: Mycolicibacterium vanbaalenii (strain DSM 7251 / JCM 13017 / BCRC 16820 / KCTC 9966 / NRRL B-24157 / PYR-1) (Mycobacterium vanbaalenii)

Class: Cofactor biosynthesis

Sub-pathway: deamido-NAD(+) from nicotinate D-ribonucleotide
Step 1 of 1: Probable nicotinate-nucleotide adenylyltransferase, gene nadD (Mvan_3926), UniProt A1TC03, EC 2.7.7.18
  nicotinate beta-D-ribonucleotide + ATP + H(+) = deamido-NAD(+) + diphosphate [RHEA:22860]
  Evidence for the pathway: by sequence model
